# Malate dehydrogenase, cytoplasmic (MDH1, UniProt P40925)

Organism: Homo sapiens
EC: 1.1.1.37; 1.1.1.96

## Reactions catalysed
L-Malic acid + NAD <=> Oxalacetic acid + NADH + Hydrogen Ion
Oxalacetic acid + NADPH + Hydrogen => L-Malic acid + NADP
Oxalacetic acid + Hydrogen + NADPH => NAD + L-Malic acid
2-Oxobutanedioate => 2-Hydroxybutanedioate
NADH => NAD